A human disease entry

Genes
* (OPMD1) PABPN1 (poly(A) binding protein nuclear 1)
* (OPMD2) HNRNPA2B1 (heterogeneous nuclear ribonucleoprotein A2/B1)

Pathways
* mRNA surveillance pathway (hsa03015)

Networks
* Spliceosome (nt06547)

This disease is Oculopharyngeal muscular dystrophy.
KEGG disease H00704
Category: Nervous system disease; Musculoskeletal disease

Oculopharyngeal muscular dystrophy (OPMD) is an autosomal dominant, late-onset muscle disease associated with progressive ptosis of the eyelids, dysphagia, and unique tubulofilamentous intranuclear inclusions (INIs) in skeletal muscle. OPMD is caused by expansions of the short (GCG) trinucleotide repeat in the coding sequence of the poly(A) binding protein nuclear 1 (PABPN1) gene. To date OPMD is considered as a primary myopathic disorder and there is little morphologic evidence for neurogenic etiology, though the peripheral nervous system (PNS) seems to be affected in some rare cases. Recently, it has been reported that mutations in HNRNPA2B1 cause this disease.

Classification
* Human diseases in ICD-11 classification > 09 Diseases of the visual system > Strabismus or ocular motility disorders > 9C82  Disorders of extraocular muscles
* Pathway-based classification of diseases > Replication, repair and transcription > nt06547  Spliceosome

Cross-references
* ICD-11: 9C82.1
* MeSH: D039141
* OMIM: 164300 620460

References
* Abu-Baker A and Rouleau GA. Oculopharyngeal muscular dystrophy: recent advances in the understanding of the molecular pathogenic mechanisms and treatment strategies. Biochim Biophys Acta 1772:173-85 (2007) doi:10.1016/j.bbadis.2006.10.003
* Brais B. Oculopharyngeal muscular dystrophy: a polyalanine myopathy. Curr Neurol Neurosci Rep 9:76-82 (2009) doi:10.1007/s11910-009-0012-y
* Mizoi Y et al. Oculopharyngeal muscular dystrophy associated with dementia. Intern Med 50:2409-12 (2011) doi:10.2169/internalmedicine.50.5577
* Brais B et al. Short GCG expansions in the PABP2 gene cause oculopharyngeal muscular dystrophy. Nat Genet 18:164-7 (1998) PMID:9462747 [OPMD1]
* Kim HJ et al. Heterozygous frameshift variants in HNRNPA2B1 cause early-onset oculopharyngeal muscular dystrophy. Nat Commun 13:2306 (2022) PMID:35484142 [OPMD2]
